MNXR180113: TR_met726_c_m

Reaction: an oxidized c-type cytochrome [side 1] = an oxidized c-type cytochrome [side 2]
Mass and charge balanced. Transport between compartments.

The same reaction in each source database:
- ModelSEED rxn32182 (TR_met726_c_m): Cytochromes-C-Oxidized [inside] = Cytochromes-C-Oxidized [outside]
